znfl1j (ZFIN:ZDB-GENE-090311-48)
GO-CAM causal activity model. Organism: Danio rerio.

Annotated activities:
- znfl1j acts causally upstream of or within hindbrain development [mutant phenotype: PMID 30472261]